superpathway of purines degradation in plants

Organisms with evidence: Arabidopsis thaliana col, Camellia sinensis, Catharanthus roseus, Chlamydomonas reinhardtii, Cicer arietinum, Glycine max, Lupinus luteus, Solanum tuberosum
Source: MetaCyc
The source copy stores no step order; order and directions below are inferred from shared metabolites.

Identifier: P165-PWY
Pathway class: Urate Degradation
Sub-pathways: purine nucleotides degradation I (plants); urate conversion to allantoin I
Linked pathways: glyoxylate -> glycolate and glyoxylate degradation II
Expected taxonomic range: Viridiplantae
Key reactions: urate hydroxylase
References: PMID 1525176, 7864371, 16462750, 11891236, 16317038

Summary:
The purine degradation pathway plays an important role in nitrogen metabolism in most organisms. The final product of de novo purine biosynthesis, IMP, is degraded through sequential enzymatic steps into urate, which contains a high level of nitrogen [PMID 11891236] (see purine nucleotides degradation I (plants)). In most organisms, including some bacteria, plants, and certain animals, urate is metabolized via a common pathway, producing the stereospecific form (S)-(+)-allantoin as the final product [PMID 16317038]. Some organisms that are not able to degrade urate include humans, apes, birds and reptiles [PMID 16462750]. Finally, (S)-(+)-allantoin is degraded to glyoxylate in a route that regenerates the nitrogen in the form of ammonia. glyoxylate enters central metabolism.

Steps:
1. H+ + AMP + H2O => IMP + ammonium (EC 3.5.4.17, 3.5.4.6; AMP-DEAMINASE-RXN)
   enzyme: AMP deaminase [Homo sapiens], encoded by AMPD2 (Q01433); activated by ATP (allosteric)
   enzyme: AMP deaminase, gene not recorded; cofactors: ATP; inhibited by GTP
2. IMP + H2O + NAD+ <=> XMP + NADH + H+ (EC 1.1.1.205; IMP-DEHYDROG-RXN)
   enzyme: inosine-5'-monophosphate dehydrogenase [Homo sapiens], encoded by IMPDH1 (P20839); inhibited by mizoribine 5'-monophosphate (competitive)
   enzyme: inosine-5'-monophosphate dehydrogenase, gene not recorded
   enzyme: inosine 5'-monophosphate dehydrogenase [Escherichia coli], encoded by guaB (b2508); activated by K+, Cs+, ammonium, Rb+; inhibited by ATP, GMP (competitive), ribavirin-5'-monophosphate, ppGpp (competitive), 3-deaza-GMP, XMP (competitive); located in cytosol
   enzyme: IMP dehydrogenase, gene not recorded (protein IMP dehydrogenase monomer)
   enzyme: inosine-5'-monophosphate dehydrogenase [Homo sapiens], encoded by IMPDH2 (P12268)
   enzyme: inosine 5'-monophosphate dehydrogenase [Glycine max], encoded by IMPDH
3. XMP + H2O => xanthosine + phosphate (EC 3.1.3.5; XMPXAN-RXN)
   enzyme: XMP phosphohydrolase [Homo sapiens], encoded by NT5E (P21589)
   enzyme: XMP 5'-nucleotidase [Homo sapiens], encoded by NT5C2 (P49902)
4. GMP + H2O => guanosine + phosphate (EC 3.1.3.5; RXN-7609)
   enzyme: 5'-GMP-nucleotidase, gene not recorded (protein 5'-nucleotidase); activated by Mg2+, Cu2+; inhibited by Cd2+, Pb2+, phosphate, cyclic-GMP (competitive), cyclic-AMP (competitive), adenosine (noncompetitive)
   enzyme: guanosine-5'-phosphate phosphohydrolase [Escherichia coli], encoded by yrfG (b3399); cofactors: Mg2+; located in cytosol
   enzyme: GMP 5'-nucleotidase [Homo sapiens], encoded by NT5C2 (P49902)
   enzyme: 5'-GMP-nucleotidase [Saccharomyces cerevisiae], encoded by PHM8 (YER037W)
5. H+ + H2O + guanosine => ammonium + xanthosine (EC 3.5.4.15; GUANOSINE-DEAMINASE-RXN)
   enzyme: guanosine deaminase, gene not recorded; inhibited by Zn2+, Cu2+, Cd2+, p-chloromercuribenzoate, Pb2+
6. xanthosine + H2O => D-ribofuranose + xanthine (EC 3.2.2.1; RXN0-363)
   enzyme: xanthosine nucleosidase [Escherichia coli], encoded by rihC (b0030); located in cytosol
   enzyme: xanthosine nucleosidase, gene not recorded (protein purine nucleosidase)
   enzyme: xanthosine nucleosidase [Arabidopsis thaliana], encoded by NSH1 (At2g36310); located in cytosol
   follows step 3
7. IMP + H2O => inosine + phosphate (EC 3.1.3.99, 3.1.3.5; RXN-7607)
   enzyme: inosine-5'-phosphate phosphohydrolase [Escherichia coli], encoded by yrfG (b3399); cofactors: Mg2+; located in cytosol
   enzyme: IMP 5'-nucleotidase [Homo sapiens], encoded by NT5C2 (P49902); cofactors: Mg2+, Zn2+, Co2+; activated by GTP (allosteric), 2,3-diphospho-D-glycerate (allosteric), dATP (allosteric), ATP (allosteric); inhibited by phosphate
   enzyme: inosine-5'-phosphate nucleotidase, gene not recorded (protein 5'-nucleotidase); activated by Mg2+, Cu2+; inhibited by cyclic-GMP (competitive), adenosine (noncompetitive), cyclic-AMP (competitive), phosphate
   enzyme: IMP phosphatase [Escherichia coli], encoded by phoA (b0383); located in periplasm (sensu Gram-negative Bacteria)
   enzyme: inosine 5'-phosphate 5' nucleotidase [Saccharomyces cerevisiae], encoded by ISN1 (YOR155C); cofactors: Mg2+
   follows step 1
8. inosine + H2O => D-ribofuranose + hypoxanthine (EC 3.2.2.2; INOSINE-NUCLEOSIDASE-RXN)
   enzyme: inosine nucleosidase [Arabidopsis thaliana], encoded by NSH1 (At2g36310); located in cytosol
   enzyme: inosine nucleosidase [Escherichia coli], encoded by rihC (b0030); located in cytosol
   enzyme: inosine nucleosidase, gene not recorded (protein purine nucleosidase)
9. hypoxanthine + NAD+ + H2O => xanthine + NADH + H+ (EC 1.17.1.4; RXN-7682)
   enzyme: hypoxanthine dehydrogenase [Homo sapiens], encoded by XDH (P47989), XDH
   enzyme: hypoxanthine hydroxylase, gene not recorded (protein purine hydroxylase α subunit + purine hydroxylase β subunit + purine hydroxylase γ subunit + purine hydroxylase δ subunit); cofactors: a [2Fe-2S] iron-sulfur cluster, FAD, MoO2-molybdopterin cofactor
   enzyme: hypoxanthine hydroxylase [Escherichia coli], encoded by xdhA (b2866) + xdhB (b2867) + xdhC (b2868)
   enzyme: hypoxanthine dehydrogenase [Arabidopsis thaliana], encoded by XDH1 (At4g34890); inhibited by allopurinol, potassium cyanide, p-hydroxymercuribenzoate
   enzyme: hypoxanthine dehydrogenase [Rattus norvegicus], encoded by Xdh (P22985); cofactors: a [2Fe-2S] iron-sulfur cluster, MoO2-molybdopterin cofactor, FAD
10. guanosine + H2O => D-ribofuranose + guanine (EC 3.2.2.1; RXN0-366)
   enzyme: guanosine deaminase, gene not recorded
   enzyme: guanosine nucleosidase, gene not recorded (protein purine nucleosidase)
   enzyme: guanosine nucleosidase [Trypanosoma vivax], encoded by F311701 (Q9GPQ4)
   follows step 4
11. H+ + H2O + guanine => ammonium + xanthine (EC 3.5.4.3; GUANINE-DEAMINASE-RXN)
   enzyme: guanine deaminase [Escherichia coli], encoded by guaD (b2883); cofactors: Zn2+; inhibited by o-phenanthroline; located in cytosol
   enzyme: guanine deaminase, gene not recorded
   enzyme: guanine deaminase [Drosophila melanogaster], encoded by DhpD (CG18143); inhibited by guanosine, adenine, lumazine, allopurinol, fluoride, p-chloromercuribenzoate, adenosine
   enzyme: guanine deaminase [Homo sapiens], encoded by GDA (Q9Y2T3); cofactors: Zn2+; activated by Mn2+; inhibited by 5-amino-4-imidazolecarboxyamide (competitive), p-hydroxymercuribenzoate (noncompetitive)
   enzyme: guanine deaminase, gene not recorded; inhibited by Zn2+
12. xanthine + NAD+ + H2O <=> urate + NADH + H+ (EC 1.17.1.4; RXN0-901)
   enzyme: xanthine dehydrogenase [Arabidopsis thaliana], encoded by XDH1 (At4g34890); inhibited by potassium cyanide, allopurinol, p-hydroxymercuribenzoate
   enzyme: xanthine dehydrogenase [Homo sapiens], encoded by XDH (P47989), XDH
   enzyme: xanthine:NAD+ oxidoreductase, gene not recorded (protein xanthine dehydrogenase subunit); cofactors: Se0, FAD, MoO2-molybdopterin cofactor, Fe3+
   enzyme: xanthine dehydrogenase [Rattus norvegicus], encoded by Xdh (P22985); cofactors: a [2Fe-2S] iron-sulfur cluster, MoO2-molybdopterin cofactor, FAD
   enzyme: xanthine dehydrogenase, gene not recorded; cofactors: FMN, Mo2+
   enzyme: xanthine dehydrogenase [Mus musculus], encoded by Xdh (Q00519)
   enzyme: xanthine dehydrogenase, gene not recorded (protein xanthine dehydrogenase α subunit + xanthine dehydrogenase β subunit + xanthine dehydrogenase γ subunit); cofactors: Se0, FAD, an iron-sulfur cluster, MoO2-molybdopterin cofactor; inhibited by hydrogen cyanide
   enzyme: xanthine dehydrogenase, gene not recorded
   enzyme: xanthine:NAD+ oxidoreductase [Escherichia coli], encoded by xdhA (b2866) + xdhB (b2867) + xdhC (b2868); cofactors: cytidylyl molybdenum cofactor
   follows step 6, 9
13. urate + oxygen + H2O => (S)-5-hydroxyisourate + hydrogen peroxide (EC 1.7.3.3; URATE-OXIDASE-RXN)
   enzyme: urate hydroxylase [Glycine max], encoded by UOX (P04670); cofactors: Cu2+; inhibited by xanthine (competitive)
14. (S)-5-hydroxyisourate + H2O => (S)-2-oxo-4-hydroxy-4-carboxy-5-ureidoimidazoline + H+ (EC 3.5.2.17; 3.5.2.17-RXN)
   enzyme: hydroxyisourate hydrolase [Klebsiella oxytoca], encoded by hpxT (B5B0J9)
   enzyme: 5-hydroxyisourate hydrolase [Escherichia coli], encoded by hiuH (b1970); located in periplasm (sensu Gram-negative Bacteria)
   enzyme: hydroxyisourate hydrolase [Glycine max], encoded by HIUHase (Q8S3J3); located in peroxisomal lumen
   enzyme: hydroxyisourate hydrolase [Arabidopsis thaliana], encoded by AT5G58220 (At5g58220)
15. H+ + (S)-2-oxo-4-hydroxy-4-carboxy-5-ureidoimidazoline => (S)-(+)-allantoin + CO2 (EC 4.1.1.97; RXN-6201)
   enzyme: 5-hydroxy-2-oxo-4-ureido-2,5-dihydro-1H imidazole-5-carboxylate decarboxylase [Klebsiella pneumoniae], encoded by hpxQ (B6D1N6); inhibited by allopurinol (competitive)
   enzyme: OHCU decarboxylase [Arabidopsis thaliana], encoded by AT5G58220 (At5g58220)
16. (S)-(+)-allantoin + H2O => H+ + allantoate (EC 3.5.2.5; ALLANTOINASE-RXN)
   enzyme: allantoinase, gene not recorded
   enzyme: allantoinase [Escherichia coli], encoded by allB (b0512); cofactors: Zn2+, Co2+; inhibited by L-dithiothreitol (competitive), Cu2+; located in cytosol
   enzyme: allantoinase [Saccharomyces cerevisiae], encoded by DAL1 (YIR027C)
   enzyme: allantoinase [Robinia pseudoacacia], encoded by RpALN
   enzyme: allantoinase [Arabidopsis thaliana], encoded by ALN; located in peroxisome
17. H2O + allantoate => (S)-ureidoglycolate + urea (EC 3.5.3.4; ALLANTOICASE-RXN)
   enzyme: allantoicase, gene not recorded; inhibited by Hg2+, Cu2+, (S)-ureidoglycolate (competitive)
   enzyme: allantoicase [Chlamydomonas reinhardtii], encoded by EZY3 (CHLRE_11g482650v5); cofactors: Mn2+; inhibited by glyoxylate (noncompetitive)
   enzyme: allantoicase [Saccharomyces cerevisiae], encoded by DAL2 (YIR029W); activated by urea-1-carboxylate
   enzyme: allantoicase [Pseudomonas aeruginosa], encoded by puuF
18. (S)-ureidoglycolate => urea + glyoxylate (EC 4.3.2.3; UREIDOGLYCOLATE-LYASE-RXN)
   enzyme: ureidoglycolate urea-lyase [Saccharomyces cerevisiae], encoded by DAL3 (YIR032C); located in membrane
   enzyme: ureidoglycolate lyase, gene not recorded (protein ureidoglycolate urea-lyase subunit); cofactors: Mn2+; activated by L-asparagine (allosteric)
   enzyme: ureidoglycolate urea-lyase, gene not recorded; cofactors: Mn2+
   enzyme: ureidoglycolate lyase [Escherichia coli], encoded by allA (b0505); cofactors: Ni2+; located in cytosol

Genes (38): AMPD2, IMPDH1, guaB, IMPDH2, IMPDH, NT5E, NT5C2, yrfG, PHM8, rihC, NSH1, phoA, ISN1, XDH, xdhA, xdhB, xdhC, XDH1, Xdh, F311701, guaD, DhpD, GDA, UOX, hpxT, hiuH, HIUHase, AT5G58220, hpxQ, allB, DAL1, RpALN, ALN, EZY3, DAL2, puuF, DAL3, allA
